Ortholog: UDP-Gal:alpha-D-GlcNAc-diphosphoundecaprenol beta-1,3-galactosyltransferase
KEGG ortholog K18788
Symbol: wbbD
EC: 2.4.1.303

## Pathways
  O-Antigen repeat unit biosynthesis (map00542)

## Functional classification
  KEGG Orthology (KO) > Brite Hierarchies > Protein families: metabolism > Lipopolysaccharide biosynthesis proteins
  Enzymes > 2. Transferases > 2.4  Glycosyltransferases > 2.4.1  Hexosyltransferases > 2.4.1.303  UDP-Gal:alpha-D-GlcNAc-diphosphoundecaprenol beta-1,3-galactosyltransferase
  Lipopolysaccharide biosynthesis proteins > O-antigen repeat unit

## Cross-references
  COG: COG0463
  CAZy: GT2

## References
  Riley JG et al. The wbbD gene of E. coli strain VW187 (O7:K1) encodes a UDP-Gal: GlcNAc{alpha}-pyrophosphate-R {beta}1,3-galactosyltransferase involved in the biosynthesis of O7-specific lipopolysaccharide. Glycobiology 15:605-13 (2005) doi:10.1093/glycob/cwi038
  Brockhausen I et al. Acceptor substrate specificity of UDP-Gal: GlcNAc-R beta1,3-galactosyltransferase (WbbD) from Escherichia coli O7:K1. Glycoconj J 25:663-73 (2008) doi:10.1007/s10719-008-9127-7
